uncharacterized protein
KEGG ortholog K07032

## Functional classification
* KEGG Orthology (KO) > Not Included in Pathway or Brite > Poorly characterized > Function unknown

## Genes in model organisms
* Pseudomonas aeruginosa PAO1: PA4518

## Cross-references
* COG: COG3607
